Organism: Bacillus subtilis 168
Source: DBTBS 4.1

Genes
Genes Synonyms Direction Genome position Function COG ID
med yjaW + 1206629..1207582 COG1744R
comZ yjzA + 1207597..1207788

 

Operon evidence: Northern blotting (1.25 kb transcript)
Reference: Ogura M, et al. (1997)
Comments: Transcripts starting upstream of yjaU may end at the same terminator

Promoters

Binding factor Regulation Location Absolute position Binding seq.(cis-element) Experimental evidence
SigA Promoter -40:+11 1206498..1206548 AGTGGAAAAGACAATTTTCATCAATTTTCGACAAATATTAAGAAAAACCTT Ogura M, et al. (1997): PE HM
SigA Promoter -46:+5 1206498..1206548 AGTGGAAAAGACAATTTTCATCAATTTTCGACAAATATTAAGAAAAACCTT Ogura M, et al. (1997): PE HM
Spo0A Negative ND ND ND Molle V, et al. (2003): GS CH

Terminator

Terminator sequence Absolute position Position from stop codon Free energy [kcal/mol] Downstream of
AAGAAGCCACTTTTTTGAAAGTGGCTTTTCACATGATTTT
     >>>>>>>>    <<<<<<<<
1207795..1207814
7..26
-11.7
comZ

Regulated operon: med-comZ
